iCstr1116FB23 (BioModels MODEL2304270004): Biosynthesis of nucleotide sugars
Organism: Corynebacterium striatum
14 reactions and 13 genes.

1. N-acetylglucosamine kinase, EC 2.7.1.59
   N-Acetyl-D-glucosamine + ATP => N-Acetyl-D-glucosamine 6-phosphate + ADP + H+  (default)
   Rhea 17417, 17418; KEGG R01201; MetaNetX MNXR95249

2. Galactokinase, EC 2.7.1.6
   ATP + D-Galactose <=> ADP + Alpha-D-Galactose 1-phosphate + H+  (default)
   Genes: I6I73_04640
   Rhea 13553, 13554; KEGG R01092; MetaNetX MNXR99985

3. UDPglucose--hexose-1-phosphate uridylyltransferase, EC 2.7.7.12
   Alpha-D-Galactose 1-phosphate + UDPglucose <=> D-Glucose 1-phosphate + UDPgalactose  (default)
   Genes: I6I73_04645
   Rhea 13989, 13990; KEGG R00955; MetaNetX MNXR105090, MNXR143436

4. UTP-glucose-1-phosphate uridylyltransferase (irreversible), EC 2.7.7.64, 2.7.7.9
   D-Glucose 1-phosphate + H+ + UTP => Diphosphate + UDPglucose  (default)
   Genes: I6I73_03550
   Rhea 19889, 19890; KEGG R00289; MetaNetX MNXR143121

5. UDPglucose 4-epimerase, EC 5.1.3.2
   UDPglucose <=> UDPgalactose  (default)
   Genes: I6I73_00245
   Rhea 22168, 22169; KEGG R00291; MetaNetX MNXR105057, MNXR143428

6. Glucose-1-phosphate adenylyltransferase, EC 2.7.7.27
   ATP + D-Glucose 1-phosphate + H+ => ADPglucose + Diphosphate  (default)
   Genes: I6I73_02725
   Rhea 12120, 12121; KEGG R00948; MetaNetX MNXR100243

7. Hexokinase (D-mannose:ATP), EC 2.7.1.1, 2.7.1.7
   ATP + D-Mannose => ADP + H+ + D-Mannose 6-phosphate  (default)
   Rhea 11028, 11029; KEGG R01326; MetaNetX MNXR95795

8. Mannose-6-phosphate isomerase, EC 5.3.1.8
   D-Mannose 6-phosphate <=> D-Fructose 6-phosphate  (default)
   Genes: I6I73_04240
   KEGG R01819; MetaNetX MNXR101382

9. Phosphomannomutase, EC 5.4.2.8
   D-Mannose 1-phosphate <=> D-Mannose 6-phosphate  (default)
   Genes: I6I73_11215 or I6I73_04280
   Rhea 11140, 11141; KEGG R01818; MetaNetX MNXR101729

10. Myo-Inositol:oxygen oxidoreductase, EC 1.13.99.1
   Myo-Inositol + O2 <=> D-Glucuronate + H2O + H+  (default)
   Rhea 23696, 23697; KEGG R01184; MetaNetX MNXR100839

11. Mannose 1 phosphate guanylyltransferase, EC 2.7.7.13
   GTP + H+ + D-Mannose 1-phosphate => GDP-D-mannose + Diphosphate  (default)
   Genes: I6I73_04300
   Rhea 15229, 15230; KEGG R00885; MetaNetX MNXR101375

12. Phosphoglucosamine mutase, EC 5.4.2.10
   D-Glucosamine 1-phosphate <=> D-Glucosamine 6-phosphate  (default)
   Genes: I6I73_05380
   Rhea 23424, 23425; KEGG R02060; MetaNetX MNXR102526

13. UDP-N-acetylglucosamine 1-carboxyvinyltransferase, EC 2.5.1.7
   Phosphoenolpyruvate + UDP-N-acetyl-D-glucosamine => Phosphate + UDP-N-acetyl-3-O-(1-carboxyvinyl)-D-glucosamine  (default)
   Genes: I6I73_09910
   Rhea 18681, 18682; KEGG R00660; MetaNetX MNXR105032

14. UDP-N-acetylenolpyruvoylglucosamine reductase, EC 1.3.1.98
   H+ + NADPH + UDP-N-acetyl-3-O-(1-carboxyvinyl)-D-glucosamine => NADP+ + UDP-N-acetylmuramate  (default)
   Genes: I6I73_06300 or I6I73_02640
   Rhea 12248, 12249; KEGG R03192; MetaNetX MNXR105041, MNXR141027